Pathway figure: Cellular copper homeostasis in hepatocytes (A) and fibroblasts (B)
Paper: The Multifaceted Roles of Copper in Cancer: A Trace Metal Element with Dysregulated Metabolism, but Also a Target or a Bullet for Therapy. Pierre Lelièvre, et al. Cancers (Basel). 2020 Dec;12(12):3594. PMC7760327, F1
Automatic matches of the figure's words to Homo sapiens gene names (unchecked): COX17, SOD1, SCO2, SCO1, CP, CCS, ATP7B, CTRL, ATOX1, CS, LOX, ATP7A, SOD3

Caption: Cellular copper homeostasis in hepatocytes (A) and fibroblasts (B). In cells, the internalization of reduced Cu occurs via Ctr1. Then, Cu is involved in the control of oxidative stress (red arrows) through a copper chaperone for superoxide dismutase protein (CCS) and cytoplasmic Cu/Zn superoxide dismutase 1 (SOD1). Copper can be stored in its main storage reservoir, the mitochondria, where the proteins COX17, Sco1, and Sco2 play a role in its incorporation into complex IV of the respiratory chain (green arrows). Nevertheless, in the mitochondrial pathway, the identity of the chaperone that carries Cu across the mitochondrial membranes is not clearly identified. The excess Cu can also be sequestered by metallothioneins (MT) and/or bound by glutathione (GSH; dashed purple arrows). (A) In hepatocytes, copper can be secreted via the bile duct or released in the blood stream bound to ceruloplasmin (Cp) after transport by Atox1 and ATP7B proteins (blue arrows) and transit in the trans-Golgi network (TGN). Cu is released into the blood stream and travels by binding to Cp, amino acids (AA), or albumin. (B) In fibroblasts, ATP7A carries Cu from Atox1 to the TGN for its integration into lysyl oxidase (LOX) or extracellular superoxide dismutase 3 (SOD3) before their extracellular release. In addition, the excess intracellular Cu can be removed from the cell through ATP7A and ATP7B.
